Regulated entity: CDH11
Type: protein
Organism: Homo sapiens
Identifier: P55287
Protein name: Cadherin-11

Curated causal relations that act on it:
calcium(2+) (small molecule) up-regulates the activity of CDH11 by chemical activation.
  Evidence (PMID 22535893; Homo sapiens): Cadherins are Ca(2+)-dependent cell-cell adhesion molecules that play critical roles in animal morphogenesis.